Reaction: 3-Oxoacyl-CoA (MNXM1105946) + NADPH (MNXM738702) = NADP(+) (MNXM5) + a (3R)-3-hydroxyacyl-CoA (MNXM731619)
Not balanced or not checked.

The same reaction in each source database:
- ModelSEED: NADP + (R)-3-Hydroxyacyl-CoA = NADPH + H+ + 3-Oxoacyl-CoA

Names: (3R)-3-Hydroxyacyl-CoA:NADP+ oxidoreductase; (3R)-3-hydroxyacyl-CoA:NADP+ oxidoreductase; R01779; very-long-chain 3-oxoacyl-CoA reductase; acetoacetyl-CoA reductase
EC numbers: 1.1.1.330 (very-long-chain 3-oxoacyl-CoA reductase); 1.1.1.36 (acetoacetyl-CoA reductase)
Source identifiers: ModelSEED rxn06038
MetaNetX MNXR147413
